Proposed scheme of the intracellular pathways involved in IL-1B–induced increase in intestinal epithelial tight junction (TJ) permeability
IL-1β-Induced Increase in Intestinal Epithelial Tight Junction Permeability Is Mediated by MEKK-1 Activation of Canonical NF-κB Pathway. Rana Al-Sadi, et al. Am J Pathol. 2010 Nov;177(5):2310-2322. PMC2966790, F10

Proposed scheme of the intracellular pathways involved in IL-1β–induced increase in intestinal epithelial tight junction (TJ) permeability. IL-1β treatment resulted in activation of the MEKK-1 and NIK signaling cascades. MEKK-1 activation resulted in a step-wise activation of IKK and the canonical NF-κB pathway and activation of the MLCK gene, culminating in the opening of the TJ barrier.
